CBSS-296591.1.peg.2330

Functional roles, each with the reactions it catalyses.

UDP-glucose 4-epimerase (EC 5.1.3.2)
  UDP-glucose <=> UDP-galactose (rxn00214)
  UDP-N-acetylglucosamine <=> UDP-N-acetyl-D-galactosamine (rxn00295)
dTDP-glucose 4,6-dehydratase (EC 4.2.1.46)
  dTDPglucose => H2O + dTDP-4-oxo-6-deoxy-D-glucose (rxn01997)

Class: Clustering-based subsystems